CAMK2D: innate immunity interactions
Curated in InnateDB. Organism: Homo sapiens.

- CAMK2D physically interacts with SQSTM1 (physical interaction). pull down, epithelial cell, kidney cell line, PMID 14702098
- HNMT interacts with CAMK2D (physical association). two hybrid, PMID 21988832
- Phosphorylation of CAMK2D by SRPK1 (phosphorylation reaction; SRPK1 as enzyme, CAMK2D as enzyme target). protein kinase assay, PMID 23602568